coprogen unloaded (no Fe(III)) (cpd15438) in ModelSEED biochemistry

formula C35H56N6O13, charge 0, mass 768.0; SMILES CC(=O)NC(CCN(O)C(=O)/C=C(\C)CCO)CC(=O)OCC/C(C)=C/C(=O)N(O)CCCC1NC(=O)C(CCCN(O)C(=O)/C=C(/C)CCO)NC1=O; InChIKey UOAJJXLNFIOBGG-WGRRYVMGSA-N

MetaCyc CPD0-2262; BiGG cpgn_un

Formed in:
- FADH2 + 2 coprogen => FAD + 2 H+ + 2 Fe+2 + 2 coprogen unloaded (no Fe(III)) (rxn08247)
- FMNH2 + 2 coprogen => FMN + 2 H+ + 2 Fe+2 + 2 coprogen unloaded (no Fe(III)) (rxn08248)
- Reduced riboflavin + 2 coprogen <=> 2 H+ + Riboflavin + 2 Fe+2 + 2 coprogen unloaded (no Fe(III)) (rxn08249)
- H+ [outside] + coprogen unloaded (no Fe(III)) [outside] <=> H+ [inside] + coprogen unloaded (no Fe(III)) [third compartment] (rxn08251)
- H+ [outside] + coprogen unloaded (no Fe(III)) [inside] <=> H+ [inside] + coprogen unloaded (no Fe(III)) [outside] (rxn08252)
Consumed in:
- Fe+3 + coprogen unloaded (no Fe(III)) <=> coprogen (rxn08246)